2-carboxy-1,4-naphthoquinol biosynthesis (MetaCyc pathway)

8 reactions in ModelSEED biochemistry, ordered through shared intermediates.

1. (nothing) => Chorismate
  unnamed reaction, rxn45134; EC 5.4.4.2
2. Chorismate <=> Isochorismate
  chorismate hydroxymutase, rxn01258; EC 5.4.4.2, 5.4.99.6; dG'0 0.2 +/- 0.1 kcal/mol (openTECR)
3. 2-Oxoglutarate + H+ + Isochorismate <=> CO2 + 2-Succinyl-5-enolpyruvyl-6-hydroxy-3-cyclohexene-1-carboxylate
  2-succinyl-5-enolpyruvyl-6-hydroxy-3-cyclohexene-1-carboxylate synthase, rxn11702; EC 2.2.1.9
4. 2-Succinyl-5-enolpyruvyl-6-hydroxy-3-cyclohexene-1-carboxylate => Pyruvate + SHCHC
  2-succinyl-6-hydroxy-2,4-cyclohexadiene-1-carboxylate synthase, rxn11703; EC 4.2.99.20
5. SHCHC => H2O + Succinylbenzoate
  (1R,6R)-6-hydroxy-2-succinylcyclohexa-2,4-diene-1-carboxylate hydrolyase (2-succinylbenzoate-forming), rxn02832; EC 4.2.1.113
6. ATP + CoA + Succinylbenzoate <=> PPi + AMP + Succinylbenzoyl-CoA
  O-Succinylbenzoate:CoA ligase (AMP-forming), rxn02831; EC 6.2.1.26; dG'0 -3.2 +/- 1.6 kcal/mol (dGPredictor)
7. H+ + Succinylbenzoyl-CoA => H2O + 1,4-Dihydroxy-2-naphthoyl-CoA
  4-(2-carboxyphenyl)-4-oxobutanoyl-CoA dehydratase (cyclizing), rxn05024; EC 4.1.3.36
8. H2O + 1,4-Dihydroxy-2-naphthoyl-CoA => CoA + H+ + 1-4-Dihydroxy-2-naphthoate
  1,4-dihydroxy-2-naphthoyl-CoA hydrolase, rxn05023; EC 3.1.2.28; dG'0 -6.9 +/- 0.4 kcal/mol (eQuilibrator)

Classes: Demethylmenaquinol-8 Biosynthesis; Phylloquinol Biosynthesis; Demethylmenaquinol-6 Biosynthesis; Demethylmenaquinol Biosynthesis; Menaquinol Biosynthesis; Quinol and Quinone Biosynthesis; Cofactor, Prosthetic Group, Electron Carrier, and Vitamin Biosynthesis

Contained in: superpathway of demethylmenaquinol-8 biosynthesis I; superpathway of menaquinol-8 biosynthesis I; superpathway of demethylmenaquinol-6 biosynthesis I; superpathway of demethylmenaquinol-9 biosynthesis; superpathway of menaquinol-9 biosynthesis; superpathway of menaquinol-6 biosynthesis I; superpathway of menaquinol-11 biosynthesis; superpathway of menaquinol-12 biosynthesis; superpathway of menaquinol-13 biosynthesis; superpathway of menaquinol-7 biosynthesis; superpathway of menaquinol-10 biosynthesis; superpathway of phylloquinol biosynthesis